Ortholog: sulfoacetaldehyde dehydrogenase
KEGG ortholog K19699
Symbol: safD
EC: 1.2.1.73

Reactions catalysed:
Sulfoacetaldehyde + NAD+ + H2O <=> Sulfoacetate + NADH + H+ (R06980)

Pathways:
Taurine and hypotaurine metabolism (map00430)

Functional classification:
Enzymes > 1. Oxidoreductases > 1.2  Acting on the aldehyde or oxo group of donors > 1.2.1  With NAD+ or NADP+ as acceptor > 1.2.1.73  sulfoacetaldehyde dehydrogenase

Cross-references:
GO: 0102984

References:
Krejcik Z et al. Sulfoacetate released during the assimilation of taurine-nitrogen by Neptuniibacter caesariensis: purification of sulfoacetaldehyde dehydrogenase. Arch Microbiol 190:159-68 (2008) doi:10.1007/s00203-008-0386-2
